Caption: Cholesterol biosynthesis pathway. A biochemical pathway showing the major steps by which cholesterol is synthesised. Also shown are HMG-CoA reductase and squalene synthase, the enzymes that are inhibited by simvastatin and squalestatin respectively.
Paper: Cholesterol synthesis inhibitors protect against platelet-activating factor-induced neuronal damage. Clive Bate, et al. J Neuroinflammation. 2007;4:5-5. PMC1781934, F1
Pathway figure: Cholesterol biosynthesis pathway
